Relations of Homo sapiens UXS1 in Comparative Toxicogenomics Database, through Pathway Commons

UXS1 is affected by UDP-D-galactose; UDP-D-glucose; UDP-alpha-D-glucuronic acid; aflatoxin B1 [PMID 30157460]; atrazine [PMID 22378314]; benzo[a]pyrene [PMID 32234424]; bilirubin IXalpha [PMID 20196124]; bisphenol A [PMID 31601247]; cyclosporin A [PMID 25562108]; dTDP; doxorubicin [PMID 29803840]; fulvestrant [PMID 31601247]; ivermectin [PMID 32959892]; paracetamol [PMID 26690555, 29067470]; sodium arsenite [PMID 20371982]; tibolone [PMID 22217510]; valproic acid [PMID 23179753, 25979313, 29154799].